Macrophage EPO signaling
KEGG network element N01751, Homo sapiens
Type: Reference

[Definition]
EPO -> EPOR -> JAK2 -> ERK -> CEBPB => PPARG+RXR => MERTK,GAS6,MFGE8,CD36

[Steps]
1. EPO activates EPOR.
2. EPOR activates JAK2.
3. JAK2 activates ERK (MAPK1, MAPK3).
4. ERK activates CEBPB.
5. CEBPB induces expression of PPARG+RXR (PPARG+RXRA).
6. PPARG+RXR induces expression of MERTK,GAS6,MFGE8,CD36.

[Genes]
* EPO; erythropoietin (GeneID 2056)
* EPOR; erythropoietin receptor (GeneID 2057)
* JAK2; Janus kinase 2 (GeneID 3717)
* MAPK1; mitogen-activated protein kinase 1 (GeneID 5594)
* MAPK3; mitogen-activated protein kinase 3 (GeneID 5595)
* CEBPB; CCAAT enhancer binding protein beta (GeneID 1051)
* PPARG; peroxisome proliferator activated receptor gamma (GeneID 5468)
* RXRA; retinoid X receptor alpha (GeneID 6256)
* MERTK; MER proto-oncogene, tyrosine kinase (GeneID 10461)
* GAS6; growth arrest specific 6 (GeneID 2621)
* MFGE8; milk fat globule EGF and factor V/VIII domain containing (GeneID 4240)
* CD36; CD36 molecule (GeneID 948)

[Network maps]
* Efferocytosis (nt06535)

[Pathways]
* Efferocytosis (hsa04148)

[References]
* Luo B et al. Erythropoeitin Signaling in Macrophages Promotes Dying Cell Clearance and Immune Tolerance. Immunity 44:287-302 (2016) doi:10.1016/j.immuni.2016.01.002
* Peng B et al. Erythropoietin and its derivatives: from tissue protection to immune regulation. Cell Death Dis 11:79 (2020) doi:10.1038/s41419-020-2276-8
